AGK, acylglycerol kinase (Macaca mulatta)

Lipid-related gene in the LIPID MAPS Proteome Database (LMP013742). Gene ID 694070. UniProt F7HIA2.

Map Location: chromosome:3
KEGG pathways: Glycerolipid metabolism; Metabolic pathways
GO function: NAD+ kinase activity (IEA); ceramide kinase activity (IEA); diacylglycerol kinase activity (IEA)
GO process: ceramide biosynthetic process (IEA); protein kinase C-activating G-protein coupled receptor signaling pathway (IEA)
GO component: membrane (IEA); mitochondrion (IEA)
Domains: ATP-NAD kinase-like domain; Diacylglycerol kinase, catalytic domain